A lipid-related gene of Homo sapiens (LIPID MAPS Proteome Database).

Function: Mediates the intracellular transfer of ceramide-1- phosphate between organelle membranes and the cell membrane. Required for normal structure of the Golgi stacks. Can bind phosphoceramides with a variety of aliphatic chains, but has a preference for lipids with saturated C16:0 or monounsaturated C18:1 aliphatic chains, and is inefficient with phosphoceramides containing lignoceryl (C24:0). Plays a role in the regulation of the cellular levels of ceramide-1-phosphate, and thereby contributes to the regulation of phospholipase PLA2G4A activity and the release of arachidonic acid. Has no activity with galactosylceramide, lactosylceramide, sphingomyelin, phosphatidylcholine, phosphatidic acid and ceramide.
Similarity: Belongs to the GLTP family.
Subcellular Location: Cytoplasm, cytosol . Golgi apparatus, trans-Golgi network membrane ; Peripheral membrane protein . Cell membrane ; Peripheral membrane protein ; Cytoplasmic side . Endosome membrane ; Peripheral membrane protein . Nucleus outer membrane ; Peripheral membrane protein .
Tissue Specificity: Ubiquitous. Detected in heart, brain, placenta, lung, liver, skeletal muscle, kidney, pancreas, spleen, thymus, prostate, testis, ovary, small intestine, colon and peripheral blood leukocytes.
GO function: ceramide 1-phosphate binding (IDA); ceramide 1-phosphate transporter activity (IDA); glycolipid binding (IEA); phospholipid binding (IDA); phospholipid transporter activity (IDA)
GO process: ceramide 1-phosphate transport (IDA)
GO component: endosome (IEA); Golgi apparatus (IEA); nucleus (IEA); plasma membrane (IEA)
Domains: Glycolipid transfer protein domain

Together, these records describe CPTP, ceramide-1-phosphate transfer protein (Homo sapiens).